N-Formyl-L-methionine (cpd02012) in ModelSEED biochemistry

formula C6H10NO3S, charge -1, mass 176.0; SMILES CSCC[C@H](NC=O)C(=O)[O-]; InChIKey PYUSHNKNPOHWEZ-YFKPBYRVSA-M

Synonyms: (2S)-2-formamido-4-(methylsulfanyl)butanoate; N-formyl-methionine; N-Formylmethionine; N-formyl-L-methioninate; N-formyl-L-methioninate anion; N-formyl-L-methioninate(1-); fMet; formylmethionine

KEGG C03145; MetaCyc N-FORMYLMETHIONINE; ChEBI 57809; BiGG fmet

Formed in:
- H2O [inside] + ATP [inside] + N-Formyl-L-methionine [outside] => ADP [inside] + Phosphate [inside] + H+ [inside] + N-Formyl-L-methionine [inside] (rxn13832)
- H2O => N-Formyl-L-methionine (rxn18076, EC 3.4.19.7)
- H2O + Charged-fMET-tRNAs <=> N-Formyl-L-methionine + N-Terminal amino acid (rxn41202, EC 3.4.19.7)
Consumed in:
- H2O + N-Formyl-L-methionine => Formate + L-Methionine (rxn00455, EC 3.5.1.31)